Organism: Saccharomyces cerevisiae (strain ATCC 204508 / S288c) (Baker's yeast)

Sub-pathway: 7,8-dihydroneopterin triphosphate from GTP
Step 1 of 1: GTP cyclohydrolase 1, gene FOL2 (YGR267C), UniProt P51601, EC 3.5.4.16
  GTP + H2O = 7,8-dihydroneopterin 3'-triphosphate + formate + H(+) [RHEA:17473]
  Function: GTP cyclohydrolase 1 is the first enzyme in the biosynthetic pathway leading to folic acid.
  Evidence for the pathway: curator inference

Pathway: 7,8-dihydroneopterin triphosphate biosynthesis (cofactor biosynthesis) in Saccharomyces cerevisiae (strain ATCC 204508 / S288c) (Baker's yeast).
